TREM1: innate immunity interactions
Curated in InnateDB. Organism: Homo sapiens.

- TLR4 physically interacts with TREM1 (physical interaction). coimmunoprecipitation, neutrophil, mononuclear cell, PMID 17098818
- TREM1 physically interacts with PGLYRP1 (physical interaction). surface plasmon resonance array, PMID 25595774
- TYROBP physically interacts with TREM1 (physical interaction). anti bait coimmunoprecipitation, monocyte, hematopoietic system, PMID 10799849